UDP-N-acetyl-alpha-D-muramoyl-L-alanyl-L-glutamate epimerase
Rhea reaction RHEA:58812

Enzyme classification: EC 5.1.1.23, UDP-N-acetyl-alpha-D-muramoyl-L-alanyl-L-glutamate epimerase
Equation: UDP-N-acetyl-alpha-D-muramoyl-L-alanyl-L-glutamate + ATP + H2O = UDP-N-acetyl-alpha-D-muramoyl-L-alanyl-D-glutamate + AMP + diphosphate + H(+)
Participants:
- UDP-N-acetyl-alpha-D-muramoyl-L-alanyl-L-glutamate [UDP-N-acetyl-α-D-muramoyl-L-alanyl-L-glutamate(4−)]: CHEBI:142725; formula C28H39N5O23P2, charge -4; SMILES CC(=O)N[C@H]1[C@@H](OP(=O)([O-])OP(=O)([O-])OC[C@H]2O[C@@H](n3ccc(=O)[nH]c3=O)[C@H](O)[C@@H]2O)O[C@H](CO)[C@@H](O)[C@@H]1O[C@H](C)C(=O)N[C@@H](C)C(=O)N[C@@H](CCC(=O)[O-])C(=O)[O-]
- ATP [ATP(4−)]: CHEBI:30616; formula C10H12N5O13P3, charge -4; SMILES Nc1ncnc2c1ncn2[C@@H]1O[C@H](COP(=O)([O-])OP(=O)([O-])OP(=O)([O-])[O-])[C@@H](O)[C@H]1O
- H2O [water]: CHEBI:15377; formula H2O, charge 0; SMILES O
- UDP-N-acetyl-alpha-D-muramoyl-L-alanyl-D-glutamate [UDP-N-acetyl-α-D-muramoyl-L-alanyl-D-glutamate(4−)]: CHEBI:83900; formula C28H39N5O23P2, charge -4; SMILES CC(=O)N[C@H]1[C@@H](OP(=O)([O-])OP(=O)([O-])OC[C@H]2O[C@@H](n3ccc(=O)[nH]c3=O)[C@H](O)[C@@H]2O)O[C@H](CO)[C@@H](O)[C@@H]1O[C@H](C)C(=O)N[C@@H](C)C(=O)N[C@H](CCC(=O)[O-])C(=O)[O-]
- AMP [adenosine 5'-monophosphate(2−)]: CHEBI:456215; formula C10H12N5O7P, charge -2; SMILES Nc1ncnc2c1ncn2[C@@H]1O[C@H](COP(=O)([O-])[O-])[C@@H](O)[C@H]1O
- diphosphate [diphosphate(3−)]: CHEBI:33019; formula HO7P2, charge -3; SMILES O=P([O-])([O-])OP(=O)([O-])O
- H(+) [hydron]: CHEBI:15378; formula H, charge 1; SMILES [H+]
Reaction SMILES (left to right): CC(=O)N[C@H]1[C@@H](OP(=O)([O-])OP(=O)([O-])OC[C@H]2O[C@@H](N3C=CC(=O)NC3=O)[C@H](O)[C@@H]2O)O[C@H](CO)[C@@H](O)[C@@H]1O[C@H](C)C(=O)N[C@@H](C)C(=O)N[C@@H](CCC(=O)[O-])C(=O)[O-].NC1=NC=NC2=C1N=CN2[C@@H]1O[C@H](COP(=O)([O-])OP(=O)([O-])OP(=O)([O-])[O-])[C@@H](O)[C@H]1O.[H]O[H]>>CC(=O)N[C@H]1[C@@H](OP(=O)([O-])OP(=O)([O-])OC[C@H]2O[C@@H](N3C=CC(=O)NC3=O)[C@H](O)[C@@H]2O)O[C@H](CO)[C@@H](O)[C@@H]1O[C@H](C)C(=O)N[C@@H](C)C(=O)N[C@H](CCC(=O)[O-])C(=O)[O-].NC1=NC=NC2=C1N=CN2[C@@H]1O[C@H](COP(=O)([O-])[O-])[C@@H](O)[C@H]1O.O=P([O-])([O-])OP(=O)([O-])O.[H+]
Status: approved, chemically balanced.
Cross-references: MetaCyc RXN-19252

Enzymes curated in Swiss-Prot (3 proteins, 3 organisms):
- Micromonospora sp. (strain ATCC 39149 / NRRL 15099 / SCC 1413): murL, UDP-N-acetyl-alpha-D-muramoyl-L-alanyl-L-glutamate epimerase (C4RJF8; experimental; PMID:28294606)
- Salinispora tropica (strain ATCC BAA-916 / DSM 44818 / JCM 13857 / NBRC 105044 / CNB-440): murL, UDP-N-acetyl-alpha-D-muramoyl-L-alanyl-L-glutamate epimerase (A4X982; experimental; PMID:28294606)
- Xanthomonas oryzae pv. oryzae (strain MAFF 311018): murL, UDP-N-acetyl-alpha-D-muramoyl-L-alanyl-L-glutamate epimerase (P0DQD8; physiological direction left-to-right; experimental; PMID:28294606)

Literature: PMID:28294606
